DLST (Homo sapiens): relations recorded in Recon X
Pathway Commons derived these pairs by rule from the database's reactions. Any PMIDs belong to those reactions, and may not test the pair.

DLST catalyses a step that follows the step catalysed by ABAT [PMID 1542694, 7721088, 10407778, 15304357]; ACAA2 [PMID 1542694, 2188967, 4721607, 7649996, 7775433, 7923814 and 16 more]; ACAT1 [PMID 676035, 1542694, 2188967, 8076640, 9727038, 11752427 and 5 more]; ACO1 [PMID 1542694, 8087205]; ACO2 [PMID 1542694, 8087205]; ACOT2 [PMID 1542694, 2188967, 8076640, 9153233, 9727038, 10092594 and 17 more]; ACOT7 [PMID 1542694, 9153233, 10092594, 10578051, 10817395, 10944470 and 5 more]; ACSL1 [PMID 1542694, 9784915, 10479480, 10675551, 11707336]; ACSL3 [PMID 1542694, 9784915, 10479480, 10675551, 11707336]; ACSL4 [PMID 1542694, 9784915, 10479480, 10675551, 11707336]; ACSL5 [PMID 1542694, 9784915, 10479480, 10675551, 11707336]; ADH1A [PMID 1542694]; ADH1B [PMID 1542694]; ADH1C [PMID 1542694]; ADH4 [PMID 1542694]; ADH5 [PMID 1542694]; ADH6 [PMID 1542694]; ADH7 [PMID 1542694]; ALAS1 [PMID 1542694, 1939222, 2188967, 2263504, 8076640, 9727038 and 5 more]; ALAS2 [PMID 1542694, 1939222, 2188967, 2263504, 8076640, 9727038 and 5 more]; ALDH4A1 [PMID 454616, 1542694, 2088925, 15663181]; BCAT2 [PMID 1542694, 6933702, 9165094]; BCKDHB [PMID 1542694, 2699399, 9665099]; CPT2 [PMID 1542694]; CRAT [PMID 1542694, 3759988, 11257506].
DLST catalyses a step that follows the step catalysed by CS [PMID 106132, 1542694, 2188967, 6824331, 8076640, 9727038 and 12 more]; ECHS1 [PMID 1542694, 8188708, 11580916]; ENPP1 [PMID 1121274, 1542694, 1679347, 3194209, 6378901, 8241273]; ENTPD1 [PMID 1542694, 7592562, 11923312, 11994049, 13163064, 15893380]; ENTPD3 [PMID 1542694, 7592562, 11923312, 11994049, 13163064, 15893380]; ENTPD8 [PMID 1542694, 7592562, 11923312, 11994049, 13163064, 15893380]; FASN [PMID 1542694, 4424886, 4441366, 5099217, 8329439, 10585886 and 3 more]; GCAT [PMID 1542694, 2263504, 10712613]; GLUD2 [PMID 1542694, 3368458, 12324473]; GLYAT [PMID 657530, 931988, 1542694, 2188967, 3705620, 3707752 and 10 more]; GOT2 [PMID 754189, 1542694, 1973834, 3346220, 4052435, 6930651 and 7 more]; HADHB [PMID 1542694, 2188967, 7649996, 7775433, 7923814, 8076640 and 15 more]; HMGCS2 [PMID 1542694, 2188967, 7893153, 8076640, 9727038, 11479731 and 4 more]; IDH1 [PMID 1542694, 9866202, 16489927]; IDH2 [PMID 1542694, 8187868, 9866202, 11278619, 12207025, 12234803 and 9 more]; IDH3A [PMID 1542694, 4336621, 10601238, 11477096, 14555658, 16737955 and 8 more]; IDH3B [PMID 1542694, 4336621, 10601238, 11477096, 14555658, 16737955 and 8 more]; IDH3G [PMID 1542694, 4336621, 10601238, 11477096, 14555658, 16737955 and 8 more]; MAN1C1 [PMID 319948, 894284, 1542694, 3003502, 4436326, 5114531]; MCAT [PMID 1542694, 2188967, 8076640, 9727038, 11752427, 12882974 and 3 more]; MCCC1 [PMID 1542694, 7059658]; MCCC2 [PMID 1542694, 7059658]; NAGS [PMID 1542694, 2188967, 7126172, 8076640, 8898873, 9727038 and 7 more]; OAT [PMID 1542694, 1737786, 6819292, 9514741, 24495017, 25210035 and 2 more]; PANK1 [PMID 1121274, 1542694, 1679347, 3194209, 6378901, 8241273].
DLST catalyses a step that follows the step catalysed by PANK2 [PMID 1121274, 1542694, 1679347, 3194209, 6378901, 8241273]; PANK3 [PMID 1121274, 1542694, 1679347, 3194209, 6378901, 8241273]; PANK4 [PMID 1121274, 1542694, 1679347, 3194209, 6378901, 8241273]; SCD [PMID 1542694, 8076640, 9620315]; SCD5 [PMID 1542694, 8076640, 9620315]; SCP2 [PMID 1542694, 10706581]; SDS [PMID 34392, 1542694, 6151837, 7696329, 11322891, 12545200 and 1 more]; SLC25A11 [PMID 1542694, 14598172]; SLC25A16 [PMID 1542694, 2188967, 8076640, 9727038, 11158296, 11752427 and 6 more]; SLC25A21 [PMID 1542694, 2188967, 9727038, 11083877, 11752427, 15946682]; SPR [PMID 1542694, 1735445, 1988962, 2355017, 6361812, 7892212]; SUCLA2 [PMID 1542694, 2188967, 8076640, 9727038, 9765290, 9765291 and 12 more]; SUCLG1 [PMID 1542694, 2188967, 8076640, 9727038, 9765290, 9765291 and 13 more]; SUCLG2 [PMID 1542694, 2188967, 8076640, 9727038, 9765290, 9765291 and 12 more]; TAT [PMID 1542694, 1973834]; TUBA8 [PMID 1542694, 8188708, 11580916].
DLST catalyses a step that precedes the step catalysed by ALAS1 [PMID 1542694, 1939222, 2263504, 8076640, 16121195, 30929736 and 1 more]; ALAS2 [PMID 1542694, 1939222, 2263504, 8076640, 16121195, 30929736 and 1 more]; DBI [PMID 8001684, 11859412, 16908521, 20511713]; ENTPD1 [PMID 1542694, 3081514, 7592562]; ENTPD3 [PMID 1542694, 3081514, 7592562]; ENTPD8 [PMID 1542694, 3081514, 7592562]; GCAT [PMID 1542694, 2263504]; GCDH [PMID 2188967, 9727038, 11752427, 15274622, 15946682, 18775954]; MMUT [PMID 1542694, 8990001]; OXCT1 [PMID 1542694, 8076640, 8751852, 10964512, 11756565, 30929736 and 1 more]; OXCT2 [PMID 1542694, 8076640, 8751852, 10964512, 11756565, 30929736 and 1 more]; SCD [PMID 1542694, 8076640, 9620315]; SCD5 [PMID 1542694, 8076640, 9620315]; SUCLA2 [PMID 1542694, 8076640, 9765290, 9765291, 10727444, 11477096 and 7 more]; SUCLG1 [PMID 1542694, 8076640, 9765290, 9765291, 10727444, 11477096 and 8 more]; SUCLG2 [PMID 1542694, 8076640, 9765290, 9765291, 10727444, 11477096 and 7 more].
DLST controls consumption of 2-oxoadipate(2-) [PMID 2188967, 9727038, 11752427, 15946682]; 2-oxoglutarate(2-) [PMID 1542694, 11477096]; coenzyme A(4-) [PMID 1542694, 2188967, 9727038, 11477096, 11752427, 15946682].
DLST controls production of glutaryl-CoA(5-) [PMID 2188967, 9727038, 11752427, 15946682]; succinyl-CoA(5-) [PMID 1542694, 11477096].
DLST is in a complex with DLD [PMID 29211711]; OGDH [PMID 29211711]; PDHX.